Organism: Escherichia coli O7:K1 (strain IAI39 / ExPEC)

Sub-pathway: 4-aminobutanal from putrescine (transaminase route)
Step 1 of 1: Putrescine aminotransferase, gene patA (ECIAI39_3571), UniProt B7NJT8, EC 2.6.1.82, 2.6.1.29
  an alkane-alpha,omega-diamine + 2-oxoglutarate => an omega-aminoaldehyde + L-glutamate [RHEA:18217]
  putrescine + 2-oxoglutarate => 1-pyrroline + L-glutamate + H2O [RHEA:12268]
  cadaverine + 2-oxoglutarate => 5-aminopentanal + L-glutamate [RHEA:61624]
  Cofactors: pyridoxal 5'-phosphate
  Function: Catalyzes the aminotransferase reaction from putrescine to 2-oxoglutarate, leading to glutamate and 4-aminobutanal, which spontaneously cyclizes to form 1-pyrroline. This is the first step in one of two pathways for putrescine degradation, where putrescine is converted into 4-aminobutanoate (gamma-aminobutyrate or GABA) via 4-aminobutanal. Also functions as a cadaverine transaminase in a a L-lysine degradation pathway to succinate that proceeds via cadaverine, glutarate and L-2-hydroxyglutarate.
  Evidence for the pathway: by sequence model

Pathway: putrescine degradation (amine and polyamine degradation) in Escherichia coli O7:K1 (strain IAI39 / ExPEC).
